# noradrenaline
Type: metabolite

Targets:
- D1 receptor [DRD1] (agonist, full agonist; pKi 4.3; human; PMID 1826762)
- D5 receptor [DRD5] (agonist, full agonist; pKi 4.9; human; PMID 1826762)